Text mining of the figure suggests these Homo sapiens genes: MATN1, SAMD4A, ELK4, HSPB6, FYRD1, MCM8, CPA4, CDKN2A, ARL17B, F2, FAM111A, TNF, LRRN1, FAM86B1, GGT7, MCM9, DONSON, RAC1, RB1, ADRB2, NOL9, KLK14, TCP10L2, SYNGR3, MYC, CMAS, ARHGAP25, SLC26A11, AP1AR, ADAM21, TMEM184B, ADK, SLC25A19, DNAJB3P, UBC, CWC27, UTP15, EIF4B, KCNN1, GPHRA, GPHRB, ZNF568, EIF2AK3, PGAP1, CYB5R1, HHAT, DNAJC22, ZNF431, RHBDL3, CFL2, DMBX1

Caption: Ingenuity Pathway Analysis of the subset of day-one genes that differentiate long-term success or failure, divided into two groups (F and G) following an unsupervised cluster analysis. The network pathway on the left contains 11 of the 25 cluster F genes, and is primarily involved in cell death and survival. The pathway on the right contains 10 of the 12 cluster G genes, and is primarily associated with cell cycle regulation. Class prediction genes are represented in gray.
Paper: Systemic Inflammation as a Predictor of Clinical Outcomes Following Lower Extremity Angioplasty/Stenting. Kenneth DeSart, et al. J Vasc Surg. ;64(3):766-778.e5. PMC4670612, Figure 10
Pathway figure: Ingenuity Pathway Analysis of the subset of day-one genes that differentiate long-term success or failure, divided into two groups (F and G) following an unsupervised cluster analysis
